# DAPK2

Organism: Mus musculus
Source: iPTMnet
Note: the organism is that of the substrates

Substrates (phosphorylation sites) (1):
- Myl9 (myosin, light polypeptide 9, regulatory): S20 (UniProt); PMID 17015463
